Transcriptional programs controlling endocytosis
Endocytosis, Signaling, and Beyond. Pier Paolo Di Fiore, et al. Cold Spring Harb Perspect Biol. 2014 Aug;6(8):a016865. PMC4107983, F1

Transcriptional programs controlling endocytosis. Lysosomal stress (A) and/or starvation (B) cause nuclear translocation of the TFEB transcription factor, which binds to the E-box sequence on promoters and induces transcription of a cluster of genes (the “CLEAR network”) involved in lysosomal biogenesis/function and autophagy genes, promoting cellular clearance of nondegraded molecules. (C) Activation of HIF1 during hypoxia causes the inhibition of the RABAPTIN-5 gene transcription, inhibition of Rab5 GTP-loading and, consequently, endosomal retention of the EGFR, eventually leading to sustained EGFR signaling from the endosomal station and tumor progression. (D) On different types of cellular stresses, p53 translocates into the nucleus and activates the transcription of genes that play roles at different stations of the endocytic pathway: autophagy genes (e.g., lysosome/autophagosome components), genes involved in exosome release from MVBs (e.g., ESCRT components), and the CAV-1 gene, which stimulates caveolar endocytosis. (E) TP53 mutations found in human cancers exert part of their oncogenic potential through the P63-dependent (transcriptional-dependent) stimulation of RCP-mediated recycling of integrin-EGFR complexes, leading to induced migration and metastasis. The molecular mechanism for this remains unclear.

Possible Homo sapiens genes, matched automatically to the figure's text: EGFR, TP53, TFEB, HIF1A
